2-(glutathion-S-yl)-2-carboxypropane (cpd31653) in ModelSEED biochemistry

formula C14H21N3O8S, charge -2, mass 391.395; SMILES CC(CSC[C@H](NC(=O)CC[C@H]([NH3+])C(=O)[O-])C(=O)NCC(=O)[O-])C(=O)[O-]; InChIKey JQWABENXVMJJMW-NPPUSCPJSA-L

MetaCyc CPD-17439

Formed in:
- H2O + GSH + Methacrylyl-CoA => CoA + H+ + 2-(glutathion-S-yl)-2-carboxypropane (rxn42454)
Consumed in:
- H+ + Acceptor + 2-(glutathion-S-yl)-2-carboxypropane <=> CO2 + Donor-H2 + 2-(glutathion-S-yl)-propene (rxn43058)
- H2O + 2-(glutathion-S-yl)-2-carboxypropane <=> Glycine + gamma-L-glutamyl-(S)-2-carboxypropyl-L-cysteine (rxn47756)